Gonadal Steroid Hormones
Homo sapiens, Comparative Toxicogenomics Database, MeSH D012739

Gonadal Steroid Hormones results in decreased expression of mRNA:
- ECE2, MGST3, SET (PMID 21453500)

Gonadal Steroid Hormones results in increased expression of mRNA:
- MORC2, TOB2 (PMID 21453500)

Interactions in context:
- CYP17A1 protein affects the chemical synthesis of Gonadal Steroid Hormones (PMID 16045239)
- CYP19A1 protein affects the chemical synthesis of Gonadal Steroid Hormones (PMID 16045239)
- CYP1B1 protein polymorphism results in increased metabolism of Gonadal Steroid Hormones (PMID 16006997)

Effects on cell and tissue processes:
- [Cetirizine affects steroid biosynthetic process] which affects the chemical synthesis of Gonadal Steroid Hormones, in Adrenal Cortex, Cell Line, Tumor (PMID 29409762)
- [Promethazine affects steroid biosynthetic process] which affects the chemical synthesis of Gonadal Steroid Hormones, in Adrenal Cortex, Cell Line, Tumor (PMID 29409762)
